kynurenate (Homo sapiens): relations recorded in Recon X
These relations were computed from reaction records, so a cited paper may support only one of the underlying steps.

kynurenate is produced from 2-oxoglutarate(2-) [PMID 10756023]; 4-(2-aminophenyl)-2,4-dioxobutanoate [PMID 15016471, 16008534]; L-kynurenine [PMID 10756023].
kynurenate is used to produce 2-oxoglutarate(2-) [PMID 10756023]; L-kynurenine [PMID 10756023].
kynurenate reacts with L-glutamate(1-) [PMID 10756023].